L-proline biosynthesis in Rhizobium johnstonii (strain DSM 114642 / LMG 32736 / 3841) (Rhizobium leguminosarum bv. viciae)

Class: Amino-acid biosynthesis

Sub-pathway: L-glutamate 5-semialdehyde from L-glutamate
Step 1 of 2: Glutamate 5-kinase, gene proB (RL4682), UniProt Q1MA75, EC 2.7.2.11
  L-glutamate + ATP = L-glutamyl 5-phosphate + ADP [RHEA:14877]
  Location: Cytoplasm
  Function: Catalyzes the transfer of a phosphate group to glutamate to form L-glutamate 5-phosphate.
  Evidence for the pathway: by sequence model
Step 2 of 2: Gamma-glutamyl phosphate reductase, gene proA (RL4683), UniProt Q1MA74, EC 1.2.1.41
  L-glutamate 5-semialdehyde + phosphate + NADP(+) = L-glutamyl 5-phosphate + NADPH + H(+) [RHEA:19541]
  Location: Cytoplasm
  Function: Catalyzes the NADPH-dependent reduction of L-glutamate 5-phosphate into L-glutamate 5-semialdehyde and phosphate. The product spontaneously undergoes cyclization to form 1-pyrroline-5-carboxylate.
  Evidence for the pathway: by sequence model
